ttll3 (ZFIN:ZDB-GENE-060616-182)
Organism: Danio rerio
Type: Gene Ontology causal activity model

Annotated activities:
- ttll3 acts causally upstream of or within cilium movement [genetic interaction: PMID 21262966]
- ttll3 acts causally upstream of or within axoneme assembly [genetic interaction: PMID 21262966]
- ttll3 has tubulin-glycine ligase activity [mutant phenotype: PMID 19531357]
Other statements:
- ttll3 (located in cilium) [direct assay: PMID 21262966]